Ortholog: homeobox-leucine zipper protein
KEGG ortholog K09338
Symbol: HD-ZIP

Functional classification
* KEGG Orthology (KO) > Brite Hierarchies > Protein families: genetic information processing > Transcription factors
* Transcription factors > Eukaryotic type > Helix-turn-helix > Homeo domain other

Genes in model organisms
* Arabidopsis thaliana (thale cress): HDG2, HDG12, AtHB23, PHV, HDG10, ATHB-15, ATHB13, HB18, HDG11, GL2, HB17, HB21, HB6, HAT9, HDG3, PHB, HB22, HB4, HB-7, HB20, HB-1, HDG8, HAT3, HDG1, HB-12, ANL2, PDF2, HB-2, HAT1, HDG4, ATML1, HB-8, HB40, HAT22, HB16, HAT14, HB-3, HDG9, HAT2, HDG7, REV, HB53
* Oryza sativa japonica (Japanese rice): GL2-9, HOX3, B1015E06.7, GL2-5, hox16, hb1, hox21, HOX12, hox19, hox32, GL2-4, GL2-2, HOX2, GL2-8, hox14, GL2-1, 4345188, HOX20, hox11, HOX4, GL2-6, HOX6, 4348578, HB2, HOX1, GL2-3, HOX33, 9266289, 9271357

References
* Schena M et al. The HAT4 gene of Arabidopsis encodes a developmental regulator. Genes Dev 7:367-79 (1993) PMID:8449400
* Sawa S et al. The HAT2 gene, a member of the HD-Zip gene family, isolated as an auxin inducible gene by DNA microarray screening, affects auxin response in Arabidopsis. Plant J 32:1011-22 (2002) doi:10.1046/j.1365-313x.2002.01488.x
